Organism: Homo sapiens

Regulation collected from pathway and interaction resources:
Binding partners, no direction known: FATE1 [HuRI, IntAct; PMID 32296183]

Intercellular roles and location: cell surface, ion channel, plasma membrane, transmembrane, transporter

Target: OTOP2
Identifier: Q7RTS6
Protein name: Proton channel OTOP2